Reaction: Pyridoxamine <-> Pyridoxamine (SABIO-RK)

Enterococcus faecalis: enzyme. Source: Transport and metabolism of vitamin B6 in lactic acid bacteria (PMID 14135).
  Pyridoxamine => Pyridoxamine; Km(Pyridoxamine) 6e-08 M
  Pyridoxamine => Pyridoxamine; inhibited by 5'-Deoxypyridoxamine; rate law Competitive inhibition; Ki(5'-Deoxypyridoxamine) 3e-07 M